Pathway figure: Model of Plexin C1 in early stages of melanoma progression
Paper: The neural guidance receptor Plexin C1 delays melanoma progression. Y Chen, et al. Oncogene. ;32(41):4941-4949. PMC3758461, F6
Possible Homo sapiens genes, matched automatically to the figure's text: C1QB, C1QC, AKT1, C1QA, C1R, RRAS, AKT2, AKT3, C1S

Caption: Model of Plexin C1 in early stages of melanoma progression. (a) Proposed model of Plexin C1 signaling in melanoma. Plexin C1 suppresses R-Ras activity, which is expected to lower adhesion and migration of melanoma. Proliferation is also lowered, through signaling pathways that are Erk1/Erk2 independent. Activation of the PI3-kinase pathway, however, abrogates the tumor suppressive effects of Plexin C1, promoting cell survival. (b) R-Ras and Plexin C1 show a coordinated increase (R-Ras), and decrease (Plexin C1) in expression in nevi and primary melanoma in vivo. Because Plexin C1 suppresses R-Ras activity in melanoma and melanocytes, the final effect is predicted to be increased R-Ras-dependent downstream phenotypes, including enhanced adhesion and migration.
